Pathway: L-methionine biosynthesis via salvage pathway
Organism: Erwinia tasmaniensis (strain DSM 17950 / CFBP 7177 / CIP 109463 / NCPPB 4357 / Et1/99)

Class: Amino-acid biosynthesis

Sub-pathway: S-methyl-5-thio-alpha-D-ribose 1-phosphate from S-methyl-5'-thioadenosine (hydrolase route)
Step 1 of 2: 5'-methylthioadenosine/S-adenosylhomocysteine nucleosidase, gene mtnN (ETA_08820), UniProt B2VE28, EC 3.2.2.9
  S-adenosyl-L-homocysteine + H2O = S-(5-deoxy-D-ribos-5-yl)-L-homocysteine + adenine [RHEA:17805]
  S-methyl-5'-thioadenosine + H2O = 5-(methylsulfanyl)-D-ribose + adenine [RHEA:13617]
  5'-deoxyadenosine + H2O => 5-deoxy-D-ribose + adenine [RHEA:29859]
  Function: Catalyzes the irreversible cleavage of the glycosidic bond in both 5'-methylthioadenosine (MTA) and S-adenosylhomocysteine (SAH/AdoHcy) to adenine and the corresponding thioribose, 5'-methylthioribose and S-ribosylhomocysteine, respectively. Also cleaves 5'-deoxyadenosine, a toxic by-product of radical S-adenosylmethionine (SAM) enzymes, into 5-deoxyribose and adenine. Thus, is required for in vivo function of the radical SAM enzymes biotin synthase and lipoic acid synthase, that are inhibited by 5'-deoxyadenosine accumulation.
  Evidence for the pathway: by sequence model
Step 2 of 2: Methylthioribose kinase, gene mtnK (ETA_26050), UniProt B2VIQ9, EC 2.7.1.100
  5-(methylsulfanyl)-D-ribose + ATP = 5-(methylsulfanyl)-alpha-D-ribose 1-phosphate + ADP + H(+) [RHEA:22312]
  Function: Catalyzes the phosphorylation of methylthioribose into methylthioribose-1-phosphate.
  Evidence for the pathway: by sequence model

Sub-pathway: L-methionine from S-methyl-5-thio-alpha-D-ribose 1-phosphate
Step 3 of 6: Enolase-phosphatase E1, gene mtnC (ETA_26080), UniProt B2VIR2, EC 3.1.3.77
  5-methylsulfanyl-2,3-dioxopentyl phosphate + H2O = 1,2-dihydroxy-5-(methylsulfanyl)pent-1-en-3-one + phosphate [RHEA:21700]
  Cofactors: Mg(2+)
  Function: Bifunctional enzyme that catalyzes the enolization of 2,3-diketo-5-methylthiopentyl-1-phosphate (DK-MTP-1-P) into the intermediate 2-hydroxy-3-keto-5-methylthiopentenyl-1-phosphate (HK-MTPenyl-1-P), which is then dephosphorylated to form the acireductone 1,2-dihydroxy-3-keto-5-methylthiopentene (DHK-MTPene).
  Evidence for the pathway: by sequence model
Step 4 of 6: Enolase-phosphatase E1, gene mtnC (ETA_26080), UniProt B2VIR2, EC 3.1.3.77
  5-methylsulfanyl-2,3-dioxopentyl phosphate + H2O = 1,2-dihydroxy-5-(methylsulfanyl)pent-1-en-3-one + phosphate [RHEA:21700]
  Cofactors: Mg(2+)
  Evidence for the pathway: by sequence model
Step 5 of 6: Acireductone dioxygenase, gene mtnD (ETA_26070), UniProt B2VIR1, EC 1.13.11.54, 1.13.11.53
  1,2-dihydroxy-5-(methylsulfanyl)pent-1-en-3-one + O2 = 3-(methylsulfanyl)propanoate + CO + formate + 2 H(+) [RHEA:14161]
  1,2-dihydroxy-5-(methylsulfanyl)pent-1-en-3-one + O2 = 4-methylsulfanyl-2-oxobutanoate + formate + 2 H(+) [RHEA:24504]
  Cofactors: Fe(2+), Ni(2+)
  Evidence for the pathway: by sequence model
